Gingerdione
KEGG compound C10459
Also called: [6]-Gingerdione

## Properties
  Formula: C17H24O4
  Exact mass: 292.1675
  Mol weight: 292.37

## Classification
  Lipids > PK  Polyketides > PK15 Phenolic lipids > PK1502 Alkyl catechols and derivatives

## Cross-references
  CAS: 61871-71-4
  PubChem: 12642
  ChEBI: 10135
  KNApSAcK: C00002746
  J-GLOBAL: J470.464I
